Protective autophagy induced by RBX1/ROC1 knockdown or CRL inactivation via modulating the DEPTOR-MTOR axis
Protective autophagy induced by RBX1/ROC1 knockdown or CRL inactivation via modulating the DEPTOR-MTOR axis. Dongqin Yang, et al. Autophagy. 2012 Dec 1;8(12):1856-1858. PMC3541304

Figure 1. Inactivation of RBX1-CRL E3 ligase triggers protective autophagy. RBX1 is an essential subunit of CRL, which binds to CUL and substrate receptors to assemble functional CRLs. As an appealing anticancer target, RBX1 knockdown induces CDKN1A/p21-dependent senescence to suppress the growth of liver cancer cells. Interestingly, RBX1 knockdown also triggers an autophagy response by inducing the accumulation of the MTOR-inhibitory protein DEPTOR, resulting in the inactivation of MTOR. Similarly, CRL inhibitor MLN4924 also triggers autophagy by blockage of MTOR signals via DEPTOR as well as the HIF1A-DDIT4/REDD1-TSC1/2 axis. The autophagy response serves as a prosurvival signal since blockage of the autophagy pathway via siRNA silencing of essential autophagy genes (ATG5 or BECN1) or treatment with autophagy inhibitors significantly enhances the growth-suppressive effect of RBX1-CRL inactivation by triggering massive apoptosis in cancer cells. SR, substrate receptor, 3MA, 3-methyladenine, N8, NEDD8.

Automatic matches of the figure's words to Homo sapiens gene names (unchecked): CDKN1A, HIF1A, DEPTOR, DDIT4, TSC2, TSC1, MTOR
